Inhibitors of 17Beta-HSD10: are they any good?
The inhibitors of 17β-HSD10: are they any good?. Ernst Kwa, et al. RSC Chem Biol. 2026 May 28;7(7). PMC13250687, F3

Non-enzymatic role of 17β-HSD10 (MRPP2) in mitochondrial tRNA processing. 17β-HSD10 forms a complex with MRPP1 and MRPP3 in mitochondria to regulate tRNA maturation. (A) In the methylation pathway, MRPP1-17β-HSD10 is associated with catalyse N1-methylation of guanosine at position 9 (m1G9) of precursor tRNA using S-adenosylmethionine (SAM) as a methyl donor,88 with 17β-HSD10 providing a structure stabilising role.28 (B) In the endonuclease pathway, the MRPP1-17β-HSD10-MRPP3 complex forms mtRNase P,28 where MRPP3 functions as the catalytic endonuclease, responsible for 5′ cleavage of precursor tRNA.28 This cleavage requires Mg2+ as a cofactor and generates mature 5′-processed tRNA.28 Created in BioRender. Lab, G. (2026) https://BioRender.com/fw89upy
